Organism: Homo sapiens
Source: Almen2009, classes

Members (3):
- NLGN2, NLGN3, NLGN4X

Category: Ligand;Neuroligin